AMP biosynthesis via salvage pathway in Campylobacter hominis (strain ATCC BAA-381 / DSM 21671 / CCUG 45161 / LMG 19568 / NCTC 13146 / CH001A)

Class: Purine metabolism

Sub-pathway: AMP from ADP
Step 1 of 1: Adenylate kinase, gene adk (CHAB381_0295), UniProt A7I057, EC 2.7.4.3
  AMP + ATP = 2 ADP [RHEA:12973]
  Location: Cytoplasm
  Function: Catalyzes the reversible transfer of the terminal phosphate group between ATP and AMP. Plays an important role in cellular energy homeostasis and in adenine nucleotide metabolism.
  Evidence for the pathway: by sequence model

Sub-pathway: AMP from adenine
Step 1 of 1: Adenine phosphoribosyltransferase, gene apt (CHAB381_1044), UniProt A7I261, EC 2.4.2.7
  AMP + diphosphate = 5-phospho-alpha-D-ribose 1-diphosphate + adenine [RHEA:16609]
  Location: Cytoplasm
  Evidence for the pathway: by sequence model
